Curated chemical-gene interactions, Comparative Toxicogenomics Database
Organism: Mus musculus

The compound affects the methylation of gene:
- Actn4, Aff3, Ano1, Apoh, Atg5, Camk2b, Cbfa2t3, Cdh13, Chd7, Chrna10, Cul7, Cyp4f39, Dclk2, Dlg2, Dlgap1, Dmtn, Dnmt3a, Eef1akmt3, Efna2, Elane, Epha8, Ephb2, Fgf8, Fgfr2, Fhod3, Flrt1, Foxo3, Foxp1, Frmd4b, Gal3st1, Galnt18, Galnt2, Gamt, Gdf15, Gnas, Gp1bb, Gramd1c, Grb10, Hdac9, Heg1, Hoxa2, Hoxa3, Hoxa4, Hoxa6, Il13, Inpp5f, Itsn1, Kcnj10, Lmna, Lrp8, Lrrc4b, Macrod1, Map2k2, Map3k5, Mapk14, Mdm2, Mgll, Myf6, Myo3b, Nectin1, Nrap, Palm, Pax2, Pcmtd1, Pla2g7, Pomgnt2, Ppp1r16b, Ppp2r5d, Prdm16, Prex1, Prkag2, Prkca, Prkce, Ptbp1, Ptk7, Ptpn14, Rai1, Rbfox1, Rbfox3, Rgma, Rhoq, Rxra, Sbno2, Setd1b, Sh3pxd2a, Sipa1l3, Smpd5, Smyd3, Srf, St3gal2, Stat1, Stk11, Stk26, Syk, Tanc1, Tbk1, Tbx2, Tenm4, Tjp3, Tshz1, Ush1g, Xylt1 (PMID 38995845)
- Lmx1b, Nr4a2 (PMID 30859219)

The compound results in increased expression of mRNA:
- Aox1, Cyp2b10 (PMID 32435917)
- Slc18a2, Slc6a3 (PMID 16809432)
- Cyp3a11 (PMID 12049174)
- Hmox1 (PMID 11181820)

The compound results in increased activity of protein:
- Casp3, Trp53 (PMID 22634143)
- Nr1i2 (PMID 12049174)

The compound results in decreased expression of protein:
- Esr1 (PMID 21278053)
- Grm5 (PMID 19812363)
- Slc6a3 (PMID 17291500)

The compound results in increased expression of protein:
- Slc18a2, Slc6a3 (PMID 16809432)
- Snca (PMID 17291500)

The compound results in increased phosphorylation of protein:
- Mapk1, Mapk3 (PMID 21278053)

The compound results in increased uptake of protein:
- Grin1 (PMID 19812363)

Interactions in context:
- NR1I3 protein affects the reaction [the compound results in increased expression of AOX1 mRNA] (PMID 32435917)
- NR1I3 protein affects the reaction [the compound results in increased expression of CYP2B10 mRNA] (PMID 12049174, 32435917)
- NR1I2 protein affects the reaction [the compound results in increased expression of CYP3A11 mRNA] (PMID 32435917)
- NR1I3 protein affects the reaction [the compound results in increased expression of CYP3A11 mRNA] (PMID 32435917)
- the compound promotes the reaction [EPHX1 protein results in increased metabolism of stilbene oxide] (PMID 2043152)
- the compound promotes the reaction [EPHX2 protein results in increased metabolism of stilbene oxide] (PMID 2043152)
- the compound inhibits the reaction [Estradiol binds to ESR1 protein] (PMID 21278053)
- the compound inhibits the reaction [Estradiol binds to ESR2 protein] (PMID 21278053)
- the compound promotes the reaction [1-Methyl-4-phenyl-1,2,3,6-tetrahydropyridine results in increased expression of GFAP protein] (PMID 16809432)
- GPX1 protein results in decreased activity of and results in decreased susceptibility to the compound (PMID 12621067)
- the compound results in increased expression of and results in increased activity of HMOX1 protein (PMID 15770161)
- SB 203580 inhibits the reaction [the compound results in increased expression of HMOX1 protein] (PMID 15770161)
- [4-(6-bromo-1,3-benzodioxol-5-yl)-3a,4,5,9b-3H-cyclopenta(c)quinoline co-treated with 1,3-bis(4-hydroxyphenyl)-4-methyl-5-(4-(2-piperidinylethoxy)phenol)-1H-pyrazole co-treated with 4-(2-phenyl-5,7-bis(trifluoromethyl)pyrazolo(1,5-a)pyrimidin-3-yl)phenol] inhibits the reaction [the compound results in increased phosphorylation of MAPK1 protein] (PMID 21278053)
- 4-(6-bromo-1,3-benzodioxol-5-yl)-3a,4,5,9b-3H-cyclopenta(c)quinoline inhibits the reaction [the compound results in increased phosphorylation of MAPK1 protein] (PMID 21278053)
- [Dizocilpine Maleate co-treated with 2,3-dioxo-6-nitro-7-sulfamoylbenzo(f)quinoxaline] inhibits the reaction [the compound results in increased phosphorylation of MAPK1 protein] (PMID 21278053)
- [4-(6-bromo-1,3-benzodioxol-5-yl)-3a,4,5,9b-3H-cyclopenta(c)quinoline co-treated with 1,3-bis(4-hydroxyphenyl)-4-methyl-5-(4-(2-piperidinylethoxy)phenol)-1H-pyrazole co-treated with 4-(2-phenyl-5,7-bis(trifluoromethyl)pyrazolo(1,5-a)pyrimidin-3-yl)phenol] inhibits the reaction [the compound results in increased phosphorylation of MAPK3 protein] (PMID 21278053)
- 4-(6-bromo-1,3-benzodioxol-5-yl)-3a,4,5,9b-3H-cyclopenta(c)quinoline inhibits the reaction [the compound results in increased phosphorylation of MAPK3 protein] (PMID 21278053)
- [Dizocilpine Maleate co-treated with 2,3-dioxo-6-nitro-7-sulfamoylbenzo(f)quinoxaline] inhibits the reaction [the compound results in increased phosphorylation of MAPK3 protein] (PMID 21278053)
- [the compound co-treated with NGF protein] results in increased expression of SLC1A5 mRNA (PMID 20600679)
- [the compound co-treated with NGF protein] results in increased expression of SLC7A11 mRNA (PMID 20600679)
- the compound binds to and results in increased activity of NR1I2 protein (PMID 21115097)
- the compound promotes the reaction [1-Methyl-4-phenyl-1,2,3,6-tetrahydropyridine results in increased expression of SNCA protein] (PMID 16809432)

Effects on cell and tissue processes:
- the compound results in decreased cell population proliferation, in Neural Stem Cells, Cell Line (PMID 22634143)
- the compound results in increased cell population proliferation, in Liver (PMID 9537283)
- Vitamin E inhibits the reaction [the compound results in increased cell population proliferation], in Liver (PMID 9537283)
- the compound affects DNA methylation, in Substantia Nigra (PMID 38995845)
- the compound affects DNA methylation on cytosine, in Substantia Nigra (PMID 38995845)
- the compound affects DNA methylation on cytosine within a CG sequence, in Substantia Nigra (PMID 30859219)
- the compound results in increased DNA replication, in Hepatocytes (PMID 32435917)
- NR1I3 protein affects the reaction [the compound results in increased DNA replication], in Hepatocytes (PMID 32435917)
- the compound promotes the reaction [[SNCA protein results in increased dopamine secretion, neurotransmission] which results in increased secretion of Dopamine], in Neostriatum (PMID 37607008)
- the compound affects epigenetic regulation of gene expression, in Substantia Nigra (PMID 38995845)
- the compound results in decreased plasma membrane organization, in Neurons, Hybrid Cells (PMID 28774849)
- the compound results in increased positive regulation of cellular metabolic process, in Neurons, Hybrid Cells, Mitochondria (PMID 28774849)
- the compound inhibits the reaction [Potassium Chloride results in increased positive regulation of cytosolic calcium ion concentration], in Neurons, Hybrid Cells (PMID 28774849)

Compound: Dieldrin (MeSH D004026)
